Curated lipid reactions of one Homo sapiens enzyme (SwissLipids):

- tetracosanoyl-CoA + malonyl-CoA + H+ => CoA + CO2 + 3-oxohexacosanoyl-CoA [RHEA:36516]
- malonyl-CoA + H+ + hexacosanoyl-CoA => CO2 + CoA + 3-oxooctacosanyol-CoA [RHEA:36520]
- malonyl-CoA + (12Z,15Z,18Z,21Z,24Z,27Z)-triacontahexaenoyl-CoA + H+ => CO2 + 3-oxo-(14Z,17Z,20Z,23Z,26Z,29Z)-dotriacontahexaenoyl-CoA + CoA [RHEA:36980]
- (14Z,17Z,20Z,23Z,26Z,29Z)-dotriacontahexaenoyl-CoA + malonyl-CoA + H+ => 3-oxo-(16Z,19Z,22Z,25Z,28Z,31Z)-tetratriacontahexaenoyl-CoA + CO2 + CoA [RHEA:36984]
- malonyl-CoA + H+ + (15Z,18Z,21Z,24Z)-triacontatetraenoyl-CoA => CO2 + 3-oxo-(17Z,20Z,23Z,26Z)-dotriacontatetraenoyl-CoA + CoA [RHEA:36916]
- (15Z,18Z,21Z,24Z,27Z)-triacontapentaenoyl-CoA + H+ + malonyl-CoA => CoA + CO2 + 3-oxo-(17Z,20Z,23Z,26Z,29Z)-dotriacontapentaenoyl-CoA [RHEA:36852]

The entry described above is ELOVL4 (Very long chain fatty acid elongase 4, Q9GZR5), Homo sapiens.